MNXR197036: reaction in the MetaNetX namespace

Reaction: D-glucose + (E,3R)-2-(3-hydroxybutenyl)-thiohydroximate-O-sulfate + H(+) = progoitrin + H2O
Mass and charge balanced.
Compounds:
- D-glucose (MNXM1364061; chebi:4167), C6H12O6, charge 0, SMILES OC[C@H]1OC(O)[C@H](O)[C@@H](O)[C@@H]1O
- (E,3R)-2-(3-hydroxybutenyl)-thiohydroximate-O-sulfate (MNXM1368611; seedM:cpd35141), C5H7NO5S2, charge -2, SMILES C=C[C@H](O)CC(=S)[N-]OS(=O)(=O)[O-]
- H(+) (MNXM1; mnx:PROTON), H, charge 1, SMILES [H+]
- progoitrin (MNXM731489; chebi:183096), C11H18NO10S2, charge -1, SMILES C=C[C@H](O)C/C(=N/OS(=O)(=O)[O-])S[C@@H]1O[C@H](CO)[C@@H](O)[C@H](O)[C@H]1O
- H2O (WATER; mnx:WATER), H2O, charge 0, SMILES [H]O[H]

The same reaction in each source database:
- ModelSEED rxn43584: H2O + (R)-2-hydroxy-but3-enyl-glucosinolate = D-Glucose + H+ + (E,3R)-2-(3-hydroxybutenyl)-thiohydroximate-O-sulfate
